Regulon: PdhR regulon
Organism: Alteromonadales bacterium TW-7
Source: RegPrecise 3
Regulator type: Transcription factor
Regulation mode: repressor
Size: 7 genes in 2 operons
Method: comparative genomics reconstruction; positions are relative to the first gene's start codon
Biological process: Pyruvate metabolism
Effector: Pyruvate
Regulator family: GntR/Others
Regulator locus tag: ATW7_12388
Regulog: PdhR - Alteromonadales

Regulated operons:
- oadG-oadA-oadB. Site: ATTGGTTTTACCAAT at -118 (score 6). Genes: oadG (ATW7_11636): Oxaloacetate decarboxylase gamma chain (EC 4.1.1.3); oadA (ATW7_11631): Oxaloacetate decarboxylase alpha chain (EC 4.1.1.3); oadB (ATW7_11626): Oxaloacetate decarboxylase beta chain (EC 4.1.1.3).
- pdhR-aceE-aceF-lpdA. Site: CTTGGTATGACCAAT at -91 (score 5.7). Genes: pdhR (ATW7_12388): Pyruvate dehydrogenase complex repressor; aceE (ATW7_12383): Pyruvate dehydrogenase E1 component (EC 1.2.4.1); aceF (ATW7_12378): Dihydrolipoamide acetyltransferase component of pyruvate dehydrogenase complex (EC 2.3.1.12); lpdA (ATW7_12373): Dihydrolipoamide dehydrogenase of pyruvate dehydrogenase complex (EC 1.8.1.4).
